Pathway figure: Flowchart of the prehabilitation clinic pathway
Paper: Prehabilitation clinic in cardiac surgery: multidisciplinary protocol for the improvement of postoperative outcomes. Giuseppe Santarpino, et al. J Cardiothorac Surg. 2026;21(NA). PMC13289330, F1

Caption: Flowchart of the prehabilitation clinic pathway.Schematic representation of the single-center prospective observational study comparing patients undergoing a multidisciplinary prehabilitation program with a historical control group. The intervention includes nutritional, physical, and psychological optimization with telemonitoring during the preoperative waiting period, followed by hospital admission, cardiac surgery and discharge. Postoperative outcomes are subsequently analyzed and compared between groups
